Reaction: O2 + L-Sorbose <-> 5-Dehydro-D-fructose + H2O2 (SABIO-RK)

Phanerochaete chrysosporium: pyranose oxidase (EC 1.1.3.10).
  - O2 + L-Sorbose => H2O2 + 5-Dehydro-D-fructose; rate law Ping Pong Bi Bi; pH 8, 25 °C; Km(L-Sorbose) 0.108 ± 0.003 M, kcat/Km(L-Sorbose) 1300 ± 30 M^-1 s^-1, concentration(O2) 0.00107 M, kcat 137.9 ± 2.1 s^-1
Phanerochaete chrysosporium: glucose oxidase (EC 1.1.3.4). Source: Purification and characterization of glucose oxidase from ligninolytic cultures of Phanerochaete chrysosporium (PMID 3957868).
  - L-Sorbose + O2 => H2O2 + 5-Dehydro-D-fructose; tissue mycelium; rate law Michaelis-Menten; pH 4.5, 37 °C; Vmax 8.333e-05 M s^-1, Km(L-Sorbose) 0.2174 M, Vmax/Km(L-Sorbose) 0.0003833 s^-1
Phlebiopsis gigantea: pyranose oxidase (EC 1.1.3.10), p2ox (Q6UG02). Source: Engineering of pyranose 2-oxidase from Peniophora gigantea towards improved thermostability and catalytic efficiency (PMID 15660220).
  - O2 + L-Sorbose => H2O2 + 5-Dehydro-D-fructose; tissue mycelium; pH 6.5, 30 °C; kcat/Km(L-Sorbose) 846 M^-1 s^-1, Vmax 0.0001317 mol s^-1 g^-1, Km(L-Sorbose) 0.05 M
  - O2 + L-Sorbose => H2O2 + 5-Dehydro-D-fructose; tissue mycelium
  - O2 + L-Sorbose => 5-Dehydro-D-fructose + H2O2; tissue mycelium
  - L-Sorbose + O2 => 5-Dehydro-D-fructose + H2O2; tissue mycelium
Trametes ochracea: pyranose oxidase (EC 1.1.3.10), p2o (Q7ZA32). Source: Purification and characterization of pyranose oxidase from the white rot fungus Trametes multicolor (PMID 11472941).
  - L-Sorbose + O2 => H2O2 + 5-Dehydro-D-fructose; tissue mycelium; rate law Michaelis-Menten; recombinant; pH 6.5, 30 °C; kcat/Km(L-Sorbose) 1400 M^-1 s^-1, kcat 53 s^-1, Vmax 0.0002 mol s^-1 g^-1, Km(L-Sorbose) 0.038 M